Ortholog: rifamycin polyketide synthase modules 7 and 8
KEGG ortholog K15672
Symbol: rifC_D

Pathways:
* Biosynthesis of ansamycins (map01051)
* Type I polyketide structures (map01052)

Functional classification:
* KEGG Orthology (KO) > Brite Hierarchies > Protein families: metabolism > Polyketide biosynthesis proteins
* Polyketide biosynthesis proteins > Polyketide synthase (PKS) > Modular type I PKS > cis-AT PKS > Rifamycin PKS

References:
* Zhao W et al. Complete genome sequence of the rifamycin SV-producing Amycolatopsis mediterranei U32 revealed its genetic characteristics in phylogeny and metabolism. Cell Res 20:1096-108 (2010) doi:10.1038/cr.2010.87
* August PR et al. Biosynthesis of the ansamycin antibiotic rifamycin: deductions from the molecular analysis of the rif biosynthetic gene cluster of Amycolatopsis mediterranei S699. Chem Biol 5:69-79 (1998) PMID:9512878
